Synergistic effects of Astragalus polysaccharides (APS) with chemotherapeutic agents in liver cancer
Recent Advances in the Mechanisms and Applications of Astragalus Polysaccharides in Liver Cancer Treatment: An Overview. Wang Wang, et al. Molecules. 2025 Jul;30(13). PMC12250682, F10

Synergistic effects of Astragalus polysaccharides (APS) with chemotherapeutic agents in liver cancer. This figure illustrates the synergistic actions of APS when used in combination with chemotherapeutic agents or interventional therapies in hepatocellular carcinoma (HCC). In the top left panel, APS enhance doxorubicin (Dox)-induced apoptosis through activation of endoplasmic reticulum (ER) stress pathways, including PERK, eIF2α, and CHOP, and increase expression of proapoptotic proteins Bax and Bim. The top right panel shows that APS combined with apatinib promote apoptosis and inhibit tumour migration and invasion, alongside reduced levels of tumour markers CA189 and CA724. In the bottom left panel, APS co-administered with cisplatin result in G1 cell cycle arrest, increased Sub-G1 cell population, and augmented apoptotic activity. The bottom right panel demonstrates that APS improve the therapeutic efficacy of transarterial chemoembolisation (TACE) by lowering serum alpha-fetoprotein (AFP) and total bilirubin levels, while also offering hepatic protection. Collectively, these data indicate that APS act as a multifunctional adjuvant capable of enhancing chemotherapeutic efficacy, reducing adverse effects, and modulating tumour-associated pathways in liver cancer treatment

Automatic matches of the figure's words to Homo sapiens gene names (unchecked): KLK3, SH2B2, EIF2A, EIF2S1, DDIT3, BAX, BCL2L11, ADAM17
